EC 1.2.1.82: beta-apo-4'-carotenal dehydrogenase

Reaction catalysed:
- 4'-apo-beta-carotenal + NAD(+) + H2O = neurosporaxanthin + NADH + 2 H(+)
Other names: beta-apo-4'-carotenal oxygenase
Comments:
- Neurosporaxanthin is responsible for the orange color of of Neurospora.
Class: Oxidoreductases (EC 1.-.-.-) > Acting on the aldehyde or oxo group of donors (EC 1.2.-.-) > With NAD(+) or NADP(+) as acceptor (EC 1.2.1.-)
Rhea reactions: 4'-apo-beta-carotenal + NAD(+) + H2O = neurosporaxanthin + NADH + 2 H(+) (RHEA:31515)

Swiss-Prot proteins (2 in 2 organisms):
- Gibberella fujikuroi (strain CBS 195.34 / IMI 58289 / NRRL A-6831) (Bakanae and foot rot disease fungus) (Fusarium fujikuroi): carD (F6IBC7)
- Neurospora crassa (strain ATCC 24698 / 74-OR23-1A / CBS 708.71 / DSM 1257 / FGSC 987): ylo-1 (Q1K615)
